MNXR200997: reaction in the MetaNetX namespace

Reaction: N(6)-methyl-L-lysyl(27)-[histone H3] (MNXM1091106) + 2-oxoglutarate (MNXM1368744) + O2 (MNXM735438) = L-lysyl(27)-[histone H3] (MNXM1091109) + formaldehyde (MNXM1364673) + CO2 (MNXM13) + succinate (MNXM25)
Not balanced or not checked.
Compounds:
- N(6)-methyl-L-lysyl(27)-[histone H3] (MNXM1091106; rheaG:15544)
- 2-oxoglutarate (MNXM1368744; chebi:16810), C5H4O5, charge -2, SMILES O=C([O-])CCC(=O)C(=O)[O-]
- O2 (MNXM735438; chebi:15379), O2, charge 0, SMILES O=O
- L-lysyl(27)-[histone H3] (MNXM1091109; rheaG:15548)
- formaldehyde (MNXM1364673; chebi:16842), CH2O, charge 0, SMILES [H]C([H])=O
- CO2 (MNXM13; chebi:16526), CO2, charge 0, SMILES O=C=O
- succinate (MNXM25; chebi:30031), C4H4O4, charge -2, SMILES O=C([O-])CCC(=O)[O-]

The same reaction in each source database:
- Rhea 67832: N(6)-methyl-L-lysyl(27)-[histone H3] + 2-oxoglutarate + O2 = L-lysyl(27)-[histone H3] + formaldehyde + succinate + CO2
